Pathway figure: Counter-regulatory renin–angiotensin system in cardiovascular disease
Paper: Counter-regulatory renin–angiotensin system in cardiovascular disease. Maria Paz Ocaranza, et al. Nat Rev Cardiol. 2020;17(2):116-129. PMC7097090, F3
Candidate Homo sapiens genes, from OCR of the figure and alias matching: AR, SMAD2, SMAD3

Caption: Signalling through the type 2 angiotensin II receptor (AT2R) can directly inhibit AT1R activation and thus antagonize the effects of angiotensin II. Stimulation of AT2R can also inhibit extracellular signal-regulated kinase 1 (ERK1) and ERK2 by activating Src homology region 2 domain-containing phosphatase 1 (SHP1) and mitogen-activated protein kinase-phosphatase 1 (MKP1), which can result in attenuation of cardiac hypertrophy. AT2R can also activate the transcription factor promyelocytic zinc finger protein (PLZF), thereby inducing the expression of ribosomal protein S6 kinase β1 (p70S6K) and p85α expression and, in turn, eliciting protein synthesis. In addition, AT2R might trigger vasodilatation by activating the phosphatidylinositol-3-kinase (PI3K)–AKT–endothelial nitric oxide synthase (eNOS)–nitric oxide (NO)–cGMP pathway either via angiotensin 1–9-mediated activation– or by heterodimerization with bradykinin B2 receptor (B2R). Phosphorylation of AKT by activation of AT2R through angiotensin 1–9 binding has also been found to confer cardioprotection. Angiotensin 1–7 might induce the NO–soluble guanylyl cyclase pathway, thereby triggering vasodilatation via proto-oncogene Mas receptor (MasR) activation. Activation of this receptor can also reduce cardiac fibrosis by stimulating SHP1 and dual-specificity phosphatase (DUSP), consequently inhibiting p38 mitogen-activated protein kinase (MAPK) and ERK1 and ERK2. The KCa3.1 channel and mothers against decantaplegic homologue 2 (SMAD2) and SMAD3 are downstream targets of ERK1 and ERK2, and are downregulated upon MasR activation. Additionally, angiotensin 1–7 exerts an anti-hypertrophic effect by inhibiting nuclear factor of activated T cells (NFAT) through a MasR–PI3K–AKT–NO–cGMP-dependent pathway. This anti-hypertrophic effect also depends on atrial natriuretic peptide (ANP) secretion during atrial pacing and is associated with activation of the Na+/H+ exchanger (NHE1) and calcium/calmodulin-dependent protein kinase II (CaMKII) via the PI3K–AKT pathway. Cardiac hypertrophy can also be reduced by activation of the Mas-related G protein-coupled receptor member D (MRGD) by alamandine via adenylate cyclase (AC)–cAMP–protein kinase A (PKA) signalling.
